Cdk5rap2 (MGI:MGI:2384875)
GO-CAM causal activity model. Organism: Mus musculus.

Other statements:
- Cdk5rap2 (located in centrosome (part of fibroblast)) [PMID 22179047]
- Cdk5rap2 (located in centrosome) [PMID 17920017]
- Cdk5rap2 (located in mitotic spindle pole (part of fibroblast)) [PMID 25220058]